gambogic acid
Homo sapiens, Comparative Toxicogenomics Database, MeSH C052659

Gambogic acid results in decreased expression of mRNA:
- AKT1, AKT2, WNT5A (PMID 33533530)
- CASP3, PARP1, TYMS (PMID 19084572)
- BCL2 (PMID 15968715)

Gambogic acid results in decreased activity of protein:
- AKT1, GSK3B, RPS6KB1 (PMID 19433130)

Gambogic acid results in increased expression of mRNA:
- BAX (PMID 15968715)
- UMPS (PMID 19084572)

Gambogic acid affects the expression of protein:
- BCL2 (PMID 19433130)
- BIRC5 (PMID 25824409)

Gambogic acid results in increased expression of protein:
- DDIT3, HSPA5 (PMID 24291039)

Gambogic acid affects the localization of protein:
- AIFM1 (PMID 19464570)

Gambogic acid results in decreased expression of protein alternative form:
- CASP9 (PMID 19464570)

Gambogic acid results in decreased expression of:
- NCOA3 (PMID 19433130)

Gambogic acid results in increased cleavage of protein:
- PARP1 (PMID 19084572)

Gambogic acid results in decreased expression of protein:
- WNT5A (PMID 33533530)

Interactions in context:
- Acetylcysteine affects the reaction [[gambogic acid affects the reaction [ABCB1 protein affects the susceptibility to Doxorubicin]] which affects the cleavage of CASP7 protein] (PMID 25824409)
- Acetylcysteine affects the reaction [[gambogic acid affects the reaction [ABCB1 protein affects the susceptibility to Doxorubicin]] which affects the cleavage of PARP1 protein] (PMID 25824409)
- gambogic acid affects the reaction [ABCB1 protein affects the susceptibility to Doxorubicin] (PMID 25824409)
- [gambogic acid affects the reaction [ABCB1 protein affects the susceptibility to Doxorubicin]] which affects the cleavage of CASP7 protein (PMID 25824409)
- [gambogic acid affects the reaction [ABCB1 protein affects the susceptibility to Doxorubicin]] which affects the cleavage of PARP1 protein (PMID 25824409)
- Fluorouracil promotes the reaction [gambogic acid results in decreased expression of BCL2 mRNA] (PMID 19084572)
- [Verapamil co-treated with gambogic acid] results in decreased expression of BCL2 protein (PMID 24373880)
- [gambogic acid co-treated with Doxorubicin] affects the expression of BIRC5 protein (PMID 25824409)
- SB 203580 affects the reaction [[gambogic acid co-treated with Doxorubicin] affects the expression of BIRC5 protein] (PMID 25824409)
- benzyloxycarbonyl-valyl-alanyl-aspartic acid analog inhibits the reaction [[gambogic acid co-treated with Bortezomib] results in increased activity of CASP3 protein] (PMID 24291039)
- Fluorouracil promotes the reaction [gambogic acid results in decreased expression of CASP3 mRNA] (PMID 19084572)
- [gambogic acid co-treated with Bortezomib] results in increased activity of CASP3 protein (PMID 24291039)
- [Verapamil co-treated with gambogic acid] results in increased cleavage of and results in increased activity of CASP3 protein (PMID 24373880)
- [gambogic acid co-treated with Bortezomib] results in increased activity of CASP8 protein (PMID 24291039)
- [Verapamil co-treated with gambogic acid] results in increased cleavage of and results in increased activity of CASP8 protein (PMID 24373880)
- benzyloxycarbonyl-valyl-alanyl-aspartic acid analog inhibits the reaction [[gambogic acid co-treated with Bortezomib] results in increased activity of CASP9 protein] (PMID 24291039)
- [gambogic acid co-treated with Bortezomib] results in increased activity of CASP9 protein (PMID 24291039)
- [Verapamil co-treated with gambogic acid] results in increased cleavage of and results in increased activity of CASP9 protein (PMID 24373880)
- Bortezomib promotes the reaction [gambogic acid results in increased expression of DDIT3 protein] (PMID 24291039)
- gambogic acid promotes the reaction [Bortezomib results in increased expression of DDIT3 protein] (PMID 24291039)
- [Verapamil co-treated with gambogic acid] results in increased expression of DDIT3 protein (PMID 24373880)
- Bortezomib promotes the reaction [gambogic acid results in increased expression of HSPA5 protein] (PMID 24291039)
- gambogic acid promotes the reaction [Bortezomib results in increased expression of HSPA5 protein] (PMID 24291039)
- Acetylcysteine inhibits the reaction [[Verapamil co-treated with gambogic acid] results in increased cleavage of PARP1 protein] (PMID 24373880)
- benzyloxycarbonyl-valyl-alanyl-aspartic acid analog inhibits the reaction [Bortezomib promotes the reaction [gambogic acid results in increased cleavage of PARP1 protein]] (PMID 24291039)
- benzyloxycarbonyl-valyl-alanyl-aspartic acid analog inhibits the reaction [gambogic acid promotes the reaction [Bortezomib results in increased cleavage of PARP1 protein]] (PMID 24291039)
- benzyloxycarbonyl-valyl-alanyl-aspartic acid inhibits the reaction [[Verapamil co-treated with gambogic acid] results in increased cleavage of PARP1 protein] (PMID 24373880)
- Bortezomib promotes the reaction [gambogic acid results in increased cleavage of PARP1 protein] (PMID 24291039)
- Fluorouracil promotes the reaction [gambogic acid results in decreased expression of PARP1 mRNA] (PMID 19084572)
- Fluorouracil promotes the reaction [gambogic acid results in increased cleavage of PARP1 protein] (PMID 19084572)
- gambogic acid promotes the reaction [Bortezomib results in increased cleavage of PARP1 protein] (PMID 24291039)
- [Verapamil co-treated with gambogic acid] results in increased cleavage of PARP1 protein (PMID 24373880)
- gambogic acid inhibits the reaction [Fluorouracil results in increased expression of TYMS mRNA] (PMID 19084572)
- Fluorouracil promotes the reaction [gambogic acid results in increased expression of UMPS mRNA] (PMID 19084572)

Effects on cell and tissue processes:
- [Verapamil co-treated with gambogic acid] affects activation of cysteine-type endopeptidase activity, in Hep G2 Cells (PMID 24373880)
- [Verapamil co-treated with gambogic acid] affects activation of cysteine-type endopeptidase activity, in K562 Cells (PMID 24373880)
- gambogic acid results in decreased apoptotic process, in Stomach, Cell Line, Tumor (PMID 33533530)
- WNT5A protein inhibits the reaction [gambogic acid results in decreased apoptotic process], in Stomach, Cell Line, Tumor (PMID 33533530)
- benzyloxycarbonyl-valyl-alanyl-aspartic acid analog inhibits the reaction [Bortezomib promotes the reaction [gambogic acid results in increased cell death]], in Hep G2 Cells (PMID 24291039)
- benzyloxycarbonyl-valyl-alanyl-aspartic acid analog inhibits the reaction [gambogic acid promotes the reaction [Bortezomib results in increased cell death]], in Hep G2 Cells (PMID 24291039)
- Bortezomib promotes the reaction [gambogic acid results in increased cell death], in Hep G2 Cells (PMID 24291039)
- [gambogic acid co-treated with Graphite] results in increased cell death, in MCF-7 Cells (PMID 25220893)
- [gambogic acid co-treated with Graphite] results in increased cell death, in Pancreas, Cell Line, Tumor (PMID 25220893)
- [gambogic acid co-treated with Nanotubes, Carbon] results in increased cell death, in MCF-7 Cells (PMID 25220893)
- gambogic acid promotes the reaction [Bortezomib results in increased cell death], in Hep G2 Cells (PMID 24291039)
- gambogic acid results in increased cell death, in Hep G2 Cells (PMID 24291039)
- gambogic acid results in increased cell death, in MCF-7 Cells (PMID 25220893)
- gambogic acid results in increased cell death, in Pancreas, Cell Line, Tumor (PMID 25220893)
- [gambogic acid co-treated with Graphite] results in decreased cell growth, in MCF-7 Cells (PMID 25220893)
- [gambogic acid co-treated with Graphite] results in decreased cell growth, in Pancreas, Cell Line, Tumor (PMID 25220893)
- [gambogic acid co-treated with Nanotubes, Carbon] results in decreased cell growth, in MCF-7 Cells (PMID 25220893)
- [gambogic acid co-treated with Nanotubes, Carbon] results in decreased cell growth, in Pancreas, Cell Line, Tumor (PMID 25220893)
- gambogic acid results in decreased cell growth, in MCF-7 Cells (PMID 25220893)
- gambogic acid results in decreased cell growth, in Pancreas, Cell Line, Tumor (PMID 25220893)
- BIRC5 protein affects the reaction [Doxorubicin affects the reaction [[gambogic acid affects the reaction [ABCB1 protein affects the susceptibility to Doxorubicin]] which affects cell population proliferation]], in MCF-7 Cells (PMID 25824409)
- Bortezomib promotes the reaction [gambogic acid results in decreased cell population proliferation], in Hep G2 Cells (PMID 24291039)
- Doxorubicin affects the reaction [[gambogic acid affects the reaction [ABCB1 protein affects the susceptibility to Doxorubicin]] which affects cell population proliferation], in MCF-7 Cells (PMID 25824409)
- [gambogic acid affects the reaction [ABCB1 protein affects the susceptibility to Doxorubicin]] which affects cell population proliferation, in MCF-7 Cells (PMID 25824409)
- gambogic acid inhibits the reaction [Bortezomib results in decreased cell population proliferation], in Hep G2 Cells (PMID 24291039)
- gambogic acid promotes the reaction [Bortezomib results in decreased cell population proliferation], in Hep G2 Cells (PMID 24291039)
- gambogic acid results in decreased cell population proliferation, in Hep G2 Cells (PMID 24291039)
- gambogic acid results in decreased cellular metabolic process, in Stomach, Cell Line, Tumor (PMID 33533530)
- WNT5A protein inhibits the reaction [gambogic acid results in decreased cellular metabolic process], in Stomach, Cell Line, Tumor (PMID 33533530)
- [gambogic acid co-treated with Graphite] results in increased cellular response to DNA damage stimulus, in Pancreas, Cell Line, Tumor (PMID 25220893)
- [gambogic acid co-treated with Graphite] results in increased cellular response to DNA damage stimulus, in MCF-7 Cells (PMID 25220893)
- [gambogic acid co-treated with Nanotubes, Carbon] results in increased cellular response to DNA damage stimulus, in Pancreas, Cell Line, Tumor (PMID 25220893)
- [gambogic acid co-treated with Nanotubes, Carbon] results in increased cellular response to DNA damage stimulus, in MCF-7 Cells (PMID 25220893)
- gambogic acid results in increased cellular response to DNA damage stimulus, in Pancreas, Cell Line, Tumor (PMID 25220893)
- gambogic acid results in increased cellular response to DNA damage stimulus, in MCF-7 Cells (PMID 25220893)
- [gambogic acid co-treated with Graphite] results in decreased lipid droplet formation, in MCF-7 Cells (PMID 25220893)
- [gambogic acid co-treated with Graphite] results in decreased lipid droplet formation, in Pancreas, Cell Line, Tumor (PMID 25220893)
- gambogic acid results in decreased lipid droplet formation, in MCF-7 Cells (PMID 25220893)
- gambogic acid results in decreased lipid droplet formation, in Pancreas, Cell Line, Tumor (PMID 25220893)
- Acetylcysteine inhibits the reaction [[Verapamil co-treated with gambogic acid] affects negative regulation of proteasomal protein catabolic process], in Hep G2 Cells (PMID 24373880)
- Acetylcysteine inhibits the reaction [[Verapamil co-treated with gambogic acid] affects negative regulation of proteasomal protein catabolic process], in K562 Cells (PMID 24373880)
- [Verapamil co-treated with gambogic acid] affects negative regulation of proteasomal protein catabolic process, in Hep G2 Cells (PMID 24373880)
- [Verapamil co-treated with gambogic acid] affects negative regulation of proteasomal protein catabolic process, in K562 Cells (PMID 24373880)
- benzyloxycarbonyl-valyl-alanyl-aspartic acid inhibits the reaction [[Verapamil co-treated with gambogic acid] affects positive regulation of apoptotic process], in Hep G2 Cells (PMID 24373880)
- benzyloxycarbonyl-valyl-alanyl-aspartic acid inhibits the reaction [[Verapamil co-treated with gambogic acid] affects positive regulation of apoptotic process], in K562 Cells (PMID 24373880)
- [Verapamil co-treated with gambogic acid] affects positive regulation of apoptotic process, in Hep G2 Cells (PMID 24373880)
- [Verapamil co-treated with gambogic acid] affects positive regulation of apoptotic process, in K562 Cells (PMID 24373880)
- Doxorubicin affects the reaction [[gambogic acid affects the reaction [ABCB1 protein affects the susceptibility to Doxorubicin]] which affects reactive oxygen species metabolic process], in MCF-7 Cells (PMID 25824409)
- [gambogic acid affects the reaction [ABCB1 protein affects the susceptibility to Doxorubicin]] which affects reactive oxygen species metabolic process, in MCF-7 Cells (PMID 25824409)
- gambogic acid affects regulation of mitochondrial membrane potential, in MCF-7 Cells (PMID 25220893)
- gambogic acid affects regulation of mitochondrial membrane potential, in Pancreas, Cell Line, Tumor (PMID 25220893)
- [gambogic acid co-treated with Graphite] affects regulation of mitochondrial membrane potential, in MCF-7 Cells (PMID 25220893)
- [gambogic acid co-treated with Graphite] affects regulation of mitochondrial membrane potential, in Pancreas, Cell Line, Tumor (PMID 25220893)
- [gambogic acid co-treated with Nanotubes, Carbon] affects regulation of mitochondrial membrane potential, in MCF-7 Cells (PMID 25220893)
- [gambogic acid co-treated with Nanotubes, Carbon] affects regulation of mitochondrial membrane potential, in Pancreas, Cell Line, Tumor (PMID 25220893)
- [Verapamil co-treated with gambogic acid] affects response to endoplasmic reticulum stress, in Hep G2 Cells (PMID 24373880)
- [Verapamil co-treated with gambogic acid] affects response to reactive oxygen species, in Hep G2 Cells (PMID 24373880)
- [Verapamil co-treated with gambogic acid] affects response to reactive oxygen species, in K562 Cells (PMID 24373880)
